Organism: Homo sapiens

Complexes listed under this subunit:
1. [this subunit] x2 [PDB; PDB:4z54, PDB:3sop]

Subunit: SEPTIN3